5-methoxy 3-(1,2,3,6-tetrahydro-4-pyridinyl)1H indole
Rattus norvegicus, Comparative Toxicogenomics Database, MeSH C025145

5-methoxy 3-(1,2,3,6-tetrahydro-4-pyridinyl)1H indole binds to protein:
- Htr1b (PMID 11888550)

Interactions in context:
- [5-methoxy 3-(1,2,3,6-tetrahydro-4-pyridinyl)1H indole binds to and results in increased activity of HTR1B protein] which affects the susceptibility to Cocaine (PMID 9822762)
